One subsystem of iCstr1115FB23 (BioModels MODEL2304270002), a genome-scale metabolic model of Corynebacterium striatum: 1 reaction and 2 genes.

1. Glutamyl-tRNA synthetase, EC 6.1.1.17, 6.1.1.24
   ATP + L-Glutamate + TRNA (Glu) -> AMP + L-Glutamyl-tRNA(Glu) + Diphosphate  (default)
   Genes: gltX or gluQRS

Genes: gltX, gluQRS

Subsystem: Aminoacyl-tRNA biosynthesis